Organism: Mus musculus
Source: miRTarBase
Content: experimentally tested microRNA to target interactions; genes are those of the organism named

Weak evidence from HITS-CLIP, PMID 23142080 (7):
Ms4a6b, Ehmt1, Rbm47, Zzz3, Ccdc71, Isg15, Dapk1

Weak evidence from HITS-CLIP, PMID 23597149 (1):
Mup17

Weak evidence from HITS-CLIP, PMID 25083871 (6):
Braf, Rpp14, Scnn1g, Tnrc6b, Tnrc6c, Yae1d1

microRNA: mmu-miR-5116
